Organism: Homo sapiens
Source: UniProt tissue, tissue

Members (6):
1. GLI1, GLI3, GRK4, PAPPA, PRG2, SCN5A

Category: Myometrium